MAP2K7: pathway-derived functional interactions
Reactome functional interaction network. Organism: Homo sapiens.

MAP2K7 acts on [activation, catalysis, same complex] MAPK8.
MAP2K7 acts on [activation, catalysis] MAPK10, MAPK9.
MAP2K7 acts on [activation] MAP2K4, MAPK11, MAPK14, MAPK3.
MAP2K7 acts on and is acted on by [activation] CDK4.
MAP2K7 is acted on by [activation, catalysis] MAP3K1, MAP3K7.
MAP2K7 is acted on by [activation, same reaction] CASP2.
MAP2K7 is acted on by [activation] BIRC3, CASP8, CD95, CRADD, DAXX, FADD, FAS, FASLG, MAP3K12, MAP3K13, MAP3K2, MAP3K3, MAP3K5, MAP3K8, RAC1, RIPK1, TNF, TNFRSF1A, TRADD, TRAF1, TRAF2.
MAP2K7 is acted on by [catalysis] IKBKG, IRAK1, IRAK2, NOD1, NOD2, RIPK2, TAB1, TAB2, TAB3, TRAF6, UBE2N, UBE2V1.
MAP2K7 is acted on by [expression control] CTCF, CTCFL, MYC.
MAP2K7 is functionally linked, without direction, to [same complex, shared input] DAB1, FYN, LRP8, RELN.
MAP2K7 is functionally linked, without direction, to [same complex] ARHGEF2, MAP3K11, MAPK8IP1.